Candidate Homo sapiens genes, from OCR of the figure and alias matching: IGF1, STAT3, IRS1, MTOR, EGFR, ATF3, TSC1, TSC2, CCND1
Candidate Mus musculus genes, from OCR of the figure and alias matching: Igf1, Stat3, ras, Mtor, Egfr, Atf3, Mp, Tsc1, Tsc2, Ccnd1

Caption: Mechanism of action of metformin in endocrine tumors: metformin is a negatively charged molecule that enters the cell through organic cation transporters (OCTs). After entering the cells, it can inhibit tumorigenesis through the following pathways. First, metformin, through its direct action, can inhibit complex 1 or mGPDH, either alone or together, to inhibit oxidative phosphorylation (OXPHOS). This inhibition of OXPHOS lowers the energy production (ATP synthesis) within the cells, which creates cellular stress in cancer cells. The reduction in ATP production increases both the AMP:ATP and ADP:ATP ratios, which activates AMPK. Activation of AMPK, in turn, leads to activation of tuberous sclerosis complex ½ (TSC ½), which inhibits the mTOR pathway. Second, metformin can inhibit insulin or insulin-like growth factor-1 (IGF-1) mediated activation of the RAS-MEK-ERK and PI3K-AKT pathways, which results in the inhibition of the mTOR pathway. Third, metformin-mediated activation of AMPK can inhibit phosphorylation of insulin receptor substrate-1 (IRS-1). IRS-1 is downstream of the IGF-1 pathway and upstream of the PI3K-AKT pathway. Inhibition of IRS-1 activity hampers AKT phosphorylation, which causes activation of the TSC complex and inhibition of the mTOR pathway. Last, metformin has other targets including STAT3, GSK3, and ATF3 in endocrine cells, but the exact pathway by which metformin targets these genes/proteins are not known.
Paper: The Role of an Antidiabetic Drug – Metformin – in the Treatment of Endocrine Tumors. Shilpa Thakur, et al. J Mol Endocrinol. ;63(2):R17-R35. PMC6938582, F2
Pathway figure: Action of metformin in endocrine tumors: metformin is a negatively charged molecule that enters the cell through organic cation transporters (OCTs)
